# Traxoprodil mesylate (USAN)
KEGG drug D06204
Also called: Traxoprodil mesylate hydrate

## Properties
  Formula: C20H25NO3. CH4SO3. 3H2O
  Exact mass: 477.2033
  Mol weight: 477.57

## Efficacy
  Analgesic, Antiparkinsonian, Neuroprotectant, NMDA 2B receptor antagonist

## Targets
  GRIN2B (NMDAR2B)

## Pathways of the targets
  Neuroactive ligand-receptor interaction (hsa04080)
  Glutamatergic synapse (hsa04724)
  Dopaminergic synapse (hsa04728)

## Interactions
  Drug interaction

## Class
  Neuropsychiatric agent
  DG01498  NMDA receptor antagonist

## Classification
  Drug groups > Neuropsychiatric agent > DG01498  NMDA receptor antagonist
  Target-based classification of drugs > Ion channels > Ligand-gated ion channels > Glutamate (ionotropic), NMDA > GRIN2B (NMDAR2B)

## Comment
  Treatment of traumatic brain injury (highly selectve NR21 NMDA receptor antagonist)

## Cross-references
  CAS: 189894-57-3
  PubChem: 47207862
  LigandBox: D06204
